RHEA:41003: 1-(5Z,8Z,11Z,14Z-eicosatetraenoyl)-sn-glycero-3-phosphocholine + H2O = 1-(5Z,8Z,11Z,14Z-eicosatetraenoyl)-sn-glycerol + phosphocholine + H(+)

Left side:
- 1-(5Z,8Z,11Z,14Z-eicosatetraenoyl)-sn-glycero-3-phosphocholine [1-arachidonoyl-sn-glycero-3-phosphocholine]: CHEBI:74344; formula C28H50NO7P, charge 0; SMILES CCCCC/C=C\C/C=C\C/C=C\C/C=C\CCCC(=O)OC[C@@H](O)COP(=O)([O-])OCC[N+](C)(C)C
- H2O [water]: CHEBI:15377; formula H2O, charge 0; SMILES O
Right side:
- 1-(5Z,8Z,11Z,14Z-eicosatetraenoyl)-sn-glycerol [1-arachidonoyl-sn-glycerol]: CHEBI:34071; formula C23H38O4, charge 0; SMILES CCCCC/C=C\C/C=C\C/C=C\C/C=C\CCCC(=O)OC[C@@H](O)CO
- phosphocholine [choline phosphate(1−)]: CHEBI:295975; formula C5H13NO4P, charge -1; SMILES C[N+](C)(C)CCOP(=O)([O-])[O-]
- H(+) [hydron]: CHEBI:15378; formula H, charge 1; SMILES [H+]
Reaction SMILES (left to right): [H][C@@](O)(COC(=O)CCC/C=C\C/C=C\C/C=C\C/C=C\CCCCC)COP(=O)([O-])OCC[N+](C)(C)C.[H]O[H]>>CCCCC/C=C\C/C=C\C/C=C\C/C=C\CCCC(=O)OC[C@@H](O)CO.C[N+](C)(C)CCOP(=O)([O-])[O-].[H+]
Status: approved, chemically balanced.

Enzymes curated in Swiss-Prot (8 proteins, 8 organisms):
- Mus musculus (Mouse): Enpp6, Glycerophosphocholine cholinephosphodiesterase ENPP6 (Q8BGN3; physiological direction left-to-right; experimental; PMID:15788404)
- Bos taurus (Bovine): ENPP6, Glycerophosphocholine choline phosphodiesterase ENPP6 (F1N5C8; physiological direction left-to-right; by similarity)
- Danio rerio (Zebrafish) (Brachydanio rerio): enpp6, Glycerophosphocholine cholinephosphodiesterase ENPP6 (Q5BKW7; physiological direction left-to-right; by similarity)
- Homo sapiens (Human): ENPP6, Glycerophosphocholine cholinephosphodiesterase ENPP6 (Q6UWR7; physiological direction left-to-right; by similarity)
- Pongo abelii (Sumatran orangutan) (Pongo pygmaeus abelii): ENPP6, Glycerophosphocholine cholinephosphodiesterase ENPP6 (Q5RB45; physiological direction left-to-right; by similarity)
- Rattus norvegicus (Rat): Enpp6, Glycerophosphocholine cholinephosphodiesterase ENPP6 (B0BND0; physiological direction left-to-right; by similarity)
- Sus scrofa (Pig): ENPP6, Glycerophosphocholine cholinephosphodiesterase ENPP6 (Q58D68; physiological direction left-to-right; by similarity)
- Xenopus laevis (African clawed frog): enpp6, Glycerophosphocholine cholinephosphodiesterase ENPP6 (Q6DDP3; physiological direction left-to-right; by similarity)

Literature: PMID:15788404
